MNXR132284: non-specific serine/threonine protein kinase

Reaction: Gly-Arg-Pro-Arg-Thr-Ser-Ser-Phe + ATP = Gly-Arg-Pro-Arg-Thr-Ser-Ser-phosphate-Phe + ADP
Not balanced or not checked.
Compounds:
- Gly-Arg-Pro-Arg-Thr-Ser-Ser-Phe (MNXM167843; sabiorkM:29280)
- ATP (MNXM3; chebi:30616), C10H12N5O13P3, charge -4, SMILES NC1=NC=NC2=C1N=CN2[C@@H]1O[C@H](COP(=O)([O-])OP(=O)([O-])OP(=O)([O-])[O-])[C@@H](O)[C@H]1O
- Gly-Arg-Pro-Arg-Thr-Ser-Ser-phosphate-Phe (MNXM167845; sabiorkM:29279)
- ADP (MNXM40333; chebi:456216), C10H12N5O10P2, charge -3, SMILES NC1=NC=NC2=C1N=CN2[C@@H]1O[C@H](COP(=O)([O-])OP(=O)([O-])[O-])[C@@H](O)[C@H]1O
EC numbers: 2.7.11.1 (non-specific serine/threonine protein kinase)

The same reaction in each source database:
- SABIO-RK 13733: ATP + Gly-Arg-Pro-Arg-Thr-Ser-Ser-Phe = ADP + Gly-Arg-Pro-Arg-Thr-Ser-Ser-phosphate-Phe
